Quercetin Can Improve Spinal Cord Injury by Regulating the mTOR Signaling Pathway
Quercetin Can Improve Spinal Cord Injury by Regulating the mTOR Signaling Pathway. Xichen Wang, et al. Front Neurol. 2022;13:905640. PMC9163835, F3

The regulatory mechanism of the mTOR signaling pathway and apoptotic autophagy after spinal cord injury. SCI activates the PI3K/Akt signaling pathway and promotes the phosphorylation of the mTOR. The PTEN inhibits the phosphorylation of the Akt and triggers the mTOR. However, miR-21 and mir-494 may hinder PTEN activation. SCI promotes AMPK phosphorylation and inhibits mTOR activation. Rheb can also inhibit mTORC1. The activation of mTOR upregulates the expressions of P70S6K, caspase-3, caspase-9, Bax, and PARP and downregulates the expressions of Beclin-1, LC3II/I, LC3B, Bcl-2, procaspase 3. Wnt-3a inhibits the phosphorylation of P70S6K.

Possible Homo sapiens genes, matched automatically to the figure's text: PTEN, RHEB, WNT3A, BCL2, BAX
Possible Mus musculus genes, matched automatically to the figure's text: Pten, Rheb, Bcl2, Bax
